Possible Homo sapiens genes, matched automatically to the figure's text: AR, SGTA, SND1, GET3, GET1, SEC63, SEC62

Caption: Proposed pathways for host membrane integration of T4BSS-translocated TMEs. (a) T4BSS-secreted TMEs may integrate into the PCV membrane via two main routes: (1) direct lateral insertion through a translocon-like pore formed by the active Dot/Icm T4BSS, or (2) indirect insertion by passing through a cytoplasmic intermediate stage prior to PCV or ER membrane insertion. (b) In the indirect route, TMEs with weakly hydrophobic TMSs (yellow) may remain soluble and integrate spontaneously, potentially aided by low membrane sterol content. Strongly hydrophobic TMSs (orange) may require bacterial cofactors (e.g. meta-effectors) or host chaperones for stabilization and delivery to membrane insertion machinery. Depending on TMS hydrophobicity and topology, TMEs may utilize distinct eukaryotic posttranslational targeting and insertion pathways (see Fig. 6). Targeting factors or chaperones (red) are associated with either the Sec61 translocon complex (light blue) or Oxa1 family insertases (dark blue). Strongly hydrophobic TMEs are recognized by the SRP and directed to the SRP receptor (SR) at the ER membrane, enabling lateral integration via Sec61 and translocation of luminal domains with the assistance of Sec63 or Sec62/63 and the luminal chaperone BiP. The less-described SRP-independent Snd pathway (Snd1–Snd2/3) accommodates substrates with centrally positioned TMDs. Tail-anchored (TA) TMEs with highly hydrophobic C-terminal TMSs are guided by SGTA and the guided-entry of TA protein (GET) targeting factor 3 to the GET1/2 complex for insertion. Weakly hydrophobic TMEs with variable topology may be chaperoned by Hsp40/70 or Hsp90 (for partially folded proteins), targeting either Sec61 or the ER membrane complex (EMC), depending on the size of luminal loops. While no defined pathway exists for posttranslational insertion of multipass membrane proteins, integration may be mediated by the EMC alone or in coordination with Sec61. Additional folding may involve complexes such as the GEL (GET–EMC-like complex), PAT (intramembrane chaperone), and BOS (Back of Sec61). Abbreviations: IM, inner membrane; OM, outer membrane; PI(4)P, phosphatidylinositol-4-phosphate
Paper: Transmembrane effector substrates of type IV secretion systems: mechanisms of secretion and insertion into host cell membranes. Sarah-Maria Trenz, et al. Microlife. 2026;7(NA). PMC12981334, F6
Pathway figure: Proposed pathways for host membrane integration of T4BSS-translocated TMEs
